MNXR188243: Transport of (S)-3-Hydroxytetradecanoyl-CoA from mitochondria into the cytosol

Reaction: (3S)-hydroxytetradecanoyl-CoA [side 1] = (3S)-hydroxytetradecanoyl-CoA [side 2]
Mass and charge balanced. Transport between compartments.
Compounds:
- (3S)-hydroxytetradecanoyl-CoA (MNXM1104726; chebi:62614), C35H58N7O18P3S, charge -4, SMILES CCCCCCCCCCC[C@H](O)CC(=O)SCCNC(=O)CCNC(=O)[C@H](O)C(C)(C)COP(=O)([O-])OP(=O)([O-])OC[C@H]1O[C@@H](N2C=NC3=C2N=CN=C3N)[C@H](O)[C@@H]1OP(=O)([O-])[O-]

The same reaction in each source database:
- BiGG HTDCACBP (Transport of (S)-3-Hydroxytetradecanoyl-CoA from mitochondria into the cytosol): (S)-3-Hydroxytetradecanoyl-CoA [cytosol] = (S)-3-Hydroxytetradecanoyl-CoA [mitochondrion]
- ModelSEED rxn31575 (R_Intracellular__S__3_Hydroxytetradecanoyl_CoA__transport_between_cytosol_and_peroxisome; R_Intracellular_S__3_Hydroxytetradecanoyl_CoA__transport; R_cxTrasport_C05260): (S)-3-Hydroxytetradecanoyl-CoA [inside] = (S)-3-Hydroxytetradecanoyl-CoA [outside]
- VMH HTDCACBP: (S)-3-Hydroxytetradecanoyl-CoA [mitochondrion] => (S)-3-Hydroxytetradecanoyl-CoA [cytosol]
